Caption: α-CGRP-mediated intracellular signaling. α-CGRP elevates intracellular cAMP level through CLR/RAMP1, G-protein Gαs, and adenylate cyclase (AC) activation. Elevated level of cAMP activates protein kinase A (PKA) and increases various downstream signaling molecules, including the potassium-sensitive ATP channels (K-ATP channels), L-type Ca+2 channel, ERK, and cAMP response element-binding protein (CREB). In addition, α-CGRP signaling is also able to act through other G-proteins such as Gαi/o and Gαq/11. CGRP through Gαq/11 stimulates the IP3-PLC pathway leading to an increase in intracellular Ca+2 concentrations. DAG, diacylglycerol; IP3, inositol triphosphate; PIP2, phosphatidylinositol 4,5-bisphosphate.
Paper: Protective Role of α-Calcitonin Gene-Related Peptide in Cardiovascular Diseases. Ambrish Kumar, et al. Front Physiol. 2019;10:821. PMC6614340, F5
Pathway figure: Alpha-CGRP-mediated intracellular signaling
